Other reactions (part 10 of 36)

ModelSEED model template for mycobacteria. Each reaction is followed by the functional roles that bring it into a model.

S-Adenosyl-L-methionine + L-Tryptophan <=> S-Adenosyl-homocysteine + H+ + Abrine (rxn00482; gapfilling)
ATP + L-Phenylalanine <=> PPi + H+ + N-Adenylyl-L-phenylalanine (rxn00486; conditional)
L-Aspartate + Phenylpyruvate <=> Oxaloacetate + L-Phenylalanine (rxn00494; conditional)
Pyruvate + ITP <=> Phosphoenolpyruvate + H+ + IDP (rxn00517; conditional)
D-Glucose + ITP <=> H+ + D-glucose-6-phosphate + IDP (rxn00518; conditional)
ATP + L-Arginine + L-Tyrosine <=> PPi + AMP + H+ + Kyotorphin (rxn00528; conditional)
CTP + D-fructose-6-phosphate <=> H+ + CDP + D-fructose-1,6-bisphosphate (rxn00554; conditional)
UTP + D-fructose-6-phosphate <=> UDP + H+ + D-fructose-1,6-bisphosphate (rxn00556; conditional)
ITP + D-fructose-6-phosphate <=> H+ + IDP + D-fructose-1,6-bisphosphate (rxn00557; conditional)
H2O + Nitrite <=> O2 + Hydroxylamine (rxn00570; conditional)
H2O2 + Acetaldehyde + Nitrite <=> H2O + O2 + Nitroethane (rxn00573; conditional)
NAD + 1,2-Dihydroxycyclohexa-3,5-diene-1-carboxylate <=> NADH + CO2 + Catechol (rxn00591; gapfilling)
Glycine + Succinyl-CoA <=> CoA + 2-Amino-3-oxoadipate (rxn00600; gapfilling)
NADP + D-glucitol 6-phosphate <=> NADPH + H+ + D-glucose-6-phosphate (rxn00603; conditional)
  requires: aldose-6-phosphate reductase (NADPH) (EC 1.1.1.200)
NADP + Glycerol-3-phosphate <=> NADPH + H+ + Glyceraldehyde3-phosphate (rxn00613; conditional)
  requires: glycerol-3-phosphate 1-dehydrogenase (NADP+) (EC 1.1.1.177)
D-Glucose + Glycerol-3-phosphate <=> D-glucose-6-phosphate + Glycerol (rxn00617; conditional)
UDP-galactose + Glycerol-3-phosphate <=> UDP + H+ + 2-(alpha-D-Galactosyl)-sn-glycerol 3-phosphate (rxn00618; conditional)
UDP-galactose + Glycerol-3-phosphate <=> UDP + H+ + alpha-D-Galactosyl-(1,1')-sn-glycerol 3-phosphate (rxn00619; conditional)
  requires: sn-glycerol-3-phosphate 1-galactosyltransferase (EC 2.4.1.96)
S + Sulfite <=> H2S2O3 (rxn00625; gapfilling)
NADP + D-Fructose <=> NADPH + H+ + 5-Dehydro-D-fructose (rxn00631; conditional)
  requires: fructose 5-dehydrogenase (NADP+) (EC 1.1.1.124)
D-Glucose + D-Fructose <=> Gluconolactone + Sorbitol (rxn00633; conditional)
  requires: glucose-fructose oxidoreductase (EC 1.1.99.28)
ITP + D-Fructose <=> H+ + D-fructose-6-phosphate + IDP (rxn00635; conditional)
H2O + 2 Glucose-1-phosphate <=> 2 Phosphate + Maltose (rxn00703; conditional)
O2 + Hydrouracil <=> H2O2 + Uracil (rxn00718; conditional)
Malonyl-CoA + Anthranilate <=> CoA + N-Malonylanthranilate (rxn00730; conditional)
H+ + Anthranilate <=> CO2 + Aniline (rxn00731; conditional)
0.5 O2 + Phosphate + H+ + 2-Oxobutyrate <=> H2O + CO2 + Propionyl phosphate (rxn00734; gapfilling)
3-phosphoadenylylsulfate + Choline <=> Adenosine 3-5-bisphosphate + H+ + Choline sulfate (rxn00755; conditional)
  requires: choline sulfotransferase (EC 2.8.2.6)
H2O + Glycerol 2-phosphate <=> Phosphate + Glycerol (rxn00766; conditional)
PPi + Glycerol <=> Phosphate + H+ + Glycerol-3-phosphate (rxn00767; conditional)
ATP + ribose-5-phosphate <=> ADP + H+ + Ribose 1,5-bisphosphate (rxn00771; conditional)
ADP + H+ + ribose-5-phosphate <=> Phosphate + ADPribose (rxn00773; conditional)
ATP + CoA + BIOT <=> PPi + AMP + Biotinyl-CoA (rxn00793; conditional)
2 S + Dethiobiotin <=> H+ + BIOT + H2S (rxn00796; gapfilling)
D-Ribose <=> D-Ribulose (rxn00798; conditional)
Acetyl-CoA + L-Leucine <=> CoA + H+ + N-Acetyl-L-leucine (rxn00805; conditional)
O2 + Galactose <=> H2O2 + D-galacto-Hexodialdose (rxn00815; conditional)
  requires: galactose oxidase (EC 1.1.3.9)
D-Glucose + dATP <=> H+ + D-glucose-6-phosphate + dADP (rxn00841; conditional)
D-Fructose + dATP <=> H+ + D-fructose-6-phosphate + dADP (rxn00842; conditional)
NADPH + O2 + H+ + Methane <=> H2O + NADP + Methanol (rxn00844; conditional)
L-Glutamine + D-Alanine <=> NH3 + gamma-L-Glutamyl-D-alanine (rxn00850; conditional)
H2O + 2 NAD + L-Histidinol <=> 2 NADH + 6 H+ + L-Histidine (rxn00859; conditional)
  requires: histidinol dehydrogenase (EC 1.1.1.23)
Acetyl-CoA + L-Histidine <=> CoA + H+ + N-Acetyl-L-histidine (rxn00861; conditional)
Isobutyryl-CoA <=> Butyryl-CoA (rxn00877; conditional)
S-Adenosyl-L-methionine + L-Inositol <=> S-Adenosyl-homocysteine + H+ + 4-O-Methyl-myo-inositol (rxn00886; conditional)
S-Adenosyl-L-methionine + L-Inositol <=> S-Adenosyl-homocysteine + H+ + 6-O-Methyl-myo-inositol (rxn00887; gapfilling)
H2O + sn-glycero-3-Phospho-1-inositol <=> H+ + Glycerol-3-phosphate + L-Inositol (rxn00889; conditional)
H2O + NAD + N-Acetyl-D-glucosamine <=> NADH + 2 H+ + N-Acetyl-D-glucosaminate (rxn00893; conditional)
  requires: N-acetylhexosamine 1-dehydrogenase (EC 1.1.1.240)
H2O + O2 + N-Acetyl-D-glucosamine <=> H2O2 + H+ + N-Acetyl-D-glucosaminate (rxn00894; conditional)
  requires: N-acylhexosamine oxidase (EC 1.1.3.29)
UDP-galactose + N-Acetyl-D-glucosamine <=> UDP + H+ + N-Acetyllactosamine (rxn00896; conditional)
NAD + CoA + 3-Methyl-2-oxobutanoate <=> NADH + CO2 + Isobutyryl-CoA (rxn00899; conditional)
2-Dehydropantoate <=> Formaldehyde + 3-Methyl-2-oxobutanoate (rxn00905; conditional)
  requires: 2-dehydropantoate aldolase (EC 4.1.2.12)
5-10-Methylenetetrahydrofolate + FADH2 <=> FAD + 5-Methyltetrahydrofolate (rxn00909; gapfilling)
S-Adenosyl-L-methionine + Phenol <=> S-Adenosyl-homocysteine + H+ + Anisole (rxn00922; conditional)
UDP-glucose + Phenol <=> UDP + H+ + Aryl beta-D-glucoside (rxn00923; conditional)
H2O + Arylsulfate <=> Sulfate + H+ + Phenol (rxn00925; conditional)
NAD + CoA + Hexadecanal <=> NADH + H+ + Palmitoyl-CoA (rxn00944; conditional)
  requires: hexadecanal dehydrogenase (acylating) (EC 1.2.1.42)
Acetyl-CoA + Citrate <=> Acetate + (3S)-Citryl-CoA (rxn00972; conditional)
ITP + D-Mannose <=> H+ + IDP + D-mannose-6-phosphate (rxn00976; conditional)
dATP + D-Mannose <=> H+ + dADP + D-mannose-6-phosphate (rxn00978; conditional)
S-Adenosyl-L-methionine + Carboxylic acid <=> S-Adenosyl-homocysteine + H+ + Fatty acid methyl ester (rxn00982; conditional)
L-Glutamine + Phenylpyruvate <=> L-Phenylalanine + 2-Oxoglutaramate (rxn01001; conditional)
L-Tryptophan + Phenylpyruvate <=> L-Phenylalanine + Indolepyruvate (rxn01002; conditional)
UTP + D-Glucuronate 1-phosphate <=> PPi + UDPglucuronate (rxn01006; gapfilling)
L-Lysine + Carbamoylphosphate <=> Phosphate + H+ + L-Homocitrulline (rxn01017; conditional)
Putrescine + Carbamoylphosphate <=> Phosphate + H+ + N-Carbamoylputrescine (rxn01020; conditional)
O2 + 2-Oxoglutarate + Thymine <=> CO2 + Succinate + 5-Hydroxymethyluracil (rxn01026; conditional)
ATP + CELB <=> ADP + H+ + cellobiose 6-phoshate (rxn01049; conditional)
O2 + CELB <=> H2O2 + Cellobiose-1,5-lactone (rxn01050; conditional)
  requires: cellobiose dehydrogenase (acceptor) (EC 1.1.99.18)
CELB <=> D-Glucosyl-D-mannose (rxn01052; conditional)
NADPH + O2 + H+ + Cholesterol <=> H2O + NADP + Cholesterol-5alpha,6beta-epoxide (rxn01059; gapfilling)
NADPH + O2 + H+ + Cholesterol <=> H2O + NADP + Cholesterol-5beta,6beta-epoxide (rxn01060; conditional)
NADPH + O2 + H+ + Cholesterol <=> H2O + NADP + 20alpha-Hydroxycholesterol (rxn01061; gapfilling)
H2O + Cholesteryl-beta-D-glucoside <=> D-Glucose + Cholesterol (rxn01065; conditional)
L-Threonine <=> D-Threonine (rxn01070; conditional)
  requires: threonine racemase (EC 5.1.1.6)
H2O + O2 + Aminoethanol <=> NH3 + H2O2 + Glycolaldehyde (rxn01072; conditional)
ATP + Glucuronate <=> ADP + D-Glucuronate 1-phosphate (rxn01077; gapfilling)
H+ + L-Asparagine + Hydroxylamine <=> NH3 + L-Aspartylhydroxamate (rxn01083; conditional)
O2 + 2,3-Dihydroxybenzoate <=> 2 H+ + 2-Carboxy-cis,cis-muconate (rxn01095; conditional)
  requires: 2,3-dihydroxybenzoate 2,3-dioxygenase (EC 1.13.11.28)
ATP + L-Serine + 2,3-Dihydroxybenzoate <=> ADP + Phosphate + H+ + 2,3-Dihydroxy-N-benzoyl-L-serine (rxn01097; gapfilling)
ATP + L-Serine + 2,3-Dihydroxybenzoate <=> PPi + AMP + H+ + 2,3-Dihydroxy-N-benzoyl-L-serine (rxn01098; gapfilling)
GTP + 3-Phosphoglycerate <=> GDP + 1,3-Bisphospho-D-glycerate (rxn01105; conditional)
UDP-galactose + Undecaprenylphosphate <=> UMP + alpha-D-Galactosyl-diphosphoundecaprenol (rxn01119; conditional)
  requires: undecaprenyl-phosphate galactose phosphotransferase (EC 2.7.8.6)
NADP + 2-keto-3-deoxygluconate <=> NADPH + H+ + (4S,5S)-4,5-Dihydroxy-2,6-dioxohexanoate (rxn01125; conditional)
  requires: 2-dehydro-3-deoxy-D-gluconate 6-dehydrogenase (EC 1.1.1.126)
H2O + O2 + Dimethylglycine <=> H2O2 + Formaldehyde + Sarcosine (rxn01141; conditional)
ADP + Thymidine <=> AMP + H+ + dTMP (rxn01144; conditional)
AMP + Thymidine <=> Adenosine + dTMP (rxn01147; conditional)
ATP + D-Arabinose <=> ADP + H+ + D-Arabinose5-phosphate (rxn01148; conditional)
NAD + D-Arabinose <=> NADH + H+ + D-Arabinono-1,4-lactone (rxn01149; conditional)
  requires: D-arabinose 1-dehydrogenase (EC 1.1.1.116) OR D-arabinose 1-dehydrogenase [NAD(P)+] (EC 1.1.1.117)
NADP + D-Arabinose <=> NADPH + H+ + D-Arabinono-1,4-lactone (rxn01150; conditional)
  requires: D-arabinose 1-dehydrogenase [NAD(P)+] (EC 1.1.1.117)
KDO <=> Pyruvate + D-Arabinose (rxn01151; conditional)
D-Arabinose <=> D-Ribulose (rxn01152; conditional)
ATP + L-Glutamate + Methanamine <=> ADP + Phosphate + H+ + N5-Methyl-L-glutamine (rxn01159; conditional)
H2O + N-Methyl-2-oxoglutaramate <=> 2-Oxoglutarate + Methanamine (rxn01161; conditional)
H2O + Methylguanidine <=> Urea + Methanamine (rxn01162; conditional)
ATP + CoA + Arachidonate <=> PPi + AMP + Arachidonyl-CoA (rxn01168; conditional)
H2O2 + Nitrite + 3-Oxopropanoate <=> H2O + O2 + 3-aci-Nitropropanoate (rxn01175; conditional)
NH3 + APS <=> Sulfate + 2 H+ + Adenosine 5'-phosphoramidate (rxn01185; conditional)
4-Hydroxy-2-ketopimelate <=> Pyruvate + 4-Oxobutanoate (rxn01202; conditional)
NAD + CoA + 4MOP <=> NADH + CO2 + Isovaleryl-CoA (rxn01207; conditional)
ADP + Phosphate + H+ + 10-Formyltetrahydrofolate <=> H2O + ATP + 5-Formyltetrahydrofolate (rxn01209; gapfilling)
L-Tryptophan + DMAPP <=> PPi + 4-(3-Methylbut-2-enyl)-L-tryptophan (rxn01212; conditional)
Isopentenyldiphosphate + DMAPP <=> PPi + Neryl diphosphate (rxn01214; conditional)
5-10-Methylenetetrahydrofolate + dCMP <=> Dihydrofolate + Deoxy-5-methylcytidylate (rxn01224; conditional)
  requires: deoxycytidylate C-methyltransferase (EC 2.1.1.54)
H2O + Lactose-6-phosphate <=> Phosphate + LACT (rxn01228; gapfilling)
FAD + LACT <=> FADH2 + 3-Ketolactose (rxn01229; gapfilling)
NADP + L-Sorbose <=> NADPH + H+ + 5-Dehydro-D-fructose (rxn01239; conditional)
  requires: sorbose 5-dehydrogenase (NADP+) (EC 1.1.1.123)
O2 + L-Sorbose <=> H2O2 + 5-Dehydro-D-fructose (rxn01240; conditional)
  requires: L-sorbose oxidase (EC 1.1.3.11)
Pyruvate + H+ + Lipoamide <=> CO2 + S-Acetyldihydrolipoamide (rxn01242; conditional)
2-Oxoglutarate + H+ + Lipoamide <=> CO2 + S-Succinyldihydrolipoamide (rxn01243; conditional)
H+ + 3-Methyl-2-oxobutanoate + Lipoamide <=> CO2 + S-(2-Methylpropionyl)-dihydrolipoamide (rxn01244; conditional)
H+ + 4MOP + Lipoamide <=> CO2 + S-(3-Methylbutanoyl)-dihydrolipoamide (rxn01245; gapfilling)
2 H2O2 + H+ + Palmitate <=> 3 H2O + CO2 + Pentadecanal (rxn01246; conditional)
  requires: fatty-acid peroxidase (EC 1.11.1.3)
UDP-glucose + Niacin <=> UDP + N-Glucosylnicotinate (rxn01263; conditional)
Glycine + Niacin <=> H2O + Nicotinurate (rxn01264; gapfilling)
NAD + GLCN <=> NADH + H+ + 5-Dehydrogluconate (rxn01276; conditional)
  requires: gluconate 5-dehydrogenase (EC 1.1.1.69)
H2O + 2-Phospho-D-glycerate <=> Phosphate + Glycerate (rxn01282; conditional)
NAD + L-Arabinose <=> NADH + H+ + L-Arabinono-1,5-lactone (rxn01288; gapfilling)
Acetyl-CoA + Neu5Ac <=> CoA + N-Acetyl-4-O-acetylneuraminate (rxn01318; conditional)
Acetyl-CoA + Neu5Ac <=> CoA + N-Acetyl-7-O-acetylneuraminate (rxn01319; conditional)
Acetyl-CoA + Neu5Ac <=> CoA + N-Acetyl-9-O-acetylneuraminate (rxn01320; conditional)
NADP + DHA <=> NADPH + H+ + Androstenedione (rxn01339; gapfilling)
NADPH + O2 + H+ + Androstenedione <=> H2O + NADP + 19-Hydroxyandrostenedione (rxn01340; gapfilling)
CTP + Sedoheptulose7-phosphate <=> H+ + CDP + Sedoheptulose 1,7-bisphosphate (rxn01346; gapfilling)
UTP + Sedoheptulose7-phosphate <=> UDP + H+ + Sedoheptulose 1,7-bisphosphate (rxn01347; gapfilling)
ITP + Sedoheptulose7-phosphate <=> H+ + IDP + Sedoheptulose 1,7-bisphosphate (rxn01348; gapfilling)
H+ + ABEE <=> CO2 + Aniline (rxn01356; conditional)
3-phosphoadenylylsulfate + Aniline <=> Adenosine 3-5-bisphosphate + H+ + Benzenamine sulfate (rxn01357; conditional)
NADP + S-Dihydroorotate <=> NADPH + H+ + Orotate (rxn01359; conditional)
O2 + 2-Oxoglutarate + Deoxyuridine <=> CO2 + Succinate + Uridine (rxn01369; conditional)
H2O + N(omega)-(ADP-D-ribosyl)-L-arginine <=> L-Arginine + ADPribose (rxn01376; conditional)
H2O + N(omega)-(ADP-D-ribosyl)-L-arginine <=> L-Arginine + ADPribose (rxn01376; gapfilling)
H2O + N1-Acetylspermidine <=> Acetate + Spermidine (rxn01402; gapfilling)
Putrescine + Spermidine <=> 1,3-Propanediamine + Homospermidine (rxn01405; conditional)
NADH + H+ + 2-Oxoadipate <=> NAD + 2-Hydroxyadipate (rxn01417; conditional)
  requires: 2-oxoadipate reductase (EC 1.1.1.172)
H+ + Lipoamide + 2-Oxoadipate <=> CO2 + S-Glutaryldihydrolipoamide (rxn01424; gapfilling)
Glyoxalate + L-Kynurenine <=> Glycine + 4-(2-Aminophenyl)-2,4-dioxobutanoate (rxn01436; conditional)
H2O + O2 + GLUM <=> H2O2 + H+ + Glucosaminate (rxn01440; gapfilling)
H2O + N-Sulfo-D-glucosamine <=> Sulfate + GLUM (rxn01441; conditional)
ITP + GLUM <=> H+ + IDP + D-Glucosamine phosphate (rxn01442; conditional)
dATP + GLUM <=> H+ + dADP + D-Glucosamine phosphate (rxn01443; conditional)
S-Adenosyl-L-methionine + Indolepyruvate <=> S-Adenosyl-homocysteine + H+ + (S)-beta-Methylindolepyruvate (rxn01448; conditional)
H2O + NAD + D-Galacturonate <=> NADH + 2 H+ + D-Mucic acid (rxn01456; conditional)
  requires: uronate dehydrogenase (EC 1.1.1.203)
2-Oxoglutarate + D-3-Amino-isobutanoate <=> L-Glutamate + 3-Oxo-2-methylpropanoate (rxn01481; gapfilling)
Pyruvate + D-3-Amino-isobutanoate <=> L-Alanine + 3-Oxo-2-methylpropanoate (rxn01482; conditional)
H2O + D-fructose-1,6-bisphosphate <=> Phosphate + D-fructose-1-phosphate (rxn01491; gapfilling)
H2O + HMG-CoA <=> CoA + H+ + Meglutol (rxn01502; conditional)
  requires: hydroxymethylglutaryl-CoA hydrolase (EC 3.1.2.5)
Succinyl-CoA + Meglutol <=> Succinate + HMG-CoA (rxn01503; conditional)
UDP-glucose + Sterol <=> UDP + H+ + Sterol 3-beta-D-glucoside (rxn01525; conditional)
Retinal <=> 11-cis-Retinal (rxn01532; conditional)
H2O + 2 O2 + Thiamin <=> 2 H2O2 + H+ + Thiamin acetic acid (rxn01536; conditional)
  requires: thiamine oxidase (EC 1.1.3.23)
2 H2O + Malonylurea <=> H+ + Urea + Malonate (rxn01542; gapfilling)
H2O + H+ + Guanosine <=> NH3 + Xanthosine (rxn01547; conditional)
ATP + L-Glutamate + Histamine <=> ADP + Phosphate + 2 H+ + N(alpha)-gamma-L-Glutamylhistamine (rxn01552; gapfilling)
ATP + L-Glutamate + Histamine <=> PPi + AMP + 2 H+ + N(alpha)-gamma-L-Glutamylhistamine (rxn01553; gapfilling)
D-glucose-6-phosphate + GDP-glucose <=> GDP + H+ + Trehalose 6-phosphate (rxn01561; conditional)
L-Valine + 3MOP <=> 3-Methyl-2-oxobutanoate + L-Isoleucine (rxn01577; conditional)
NADP + Pregnenolone <=> NADPH + H+ + Progesterone (rxn01587; gapfilling)
ATP + Formate + Dihydrofolate <=> ADP + Phosphate + 10-Formyldihydrofolate (rxn01604; conditional)
H+ + 2-Amino-3-oxoadipate <=> CO2 + 5-Aminolevulinate (rxn01627; gapfilling)
Pyruvate + L-2,4-Diaminobutyrate <=> L-Alanine + L-Aspartate4-semialdehyde (rxn01645; conditional)
ATP + Farnesyldiphosphate <=> ADP + Farnesyl triphosphate (rxn01655; conditional)
Farnesyldiphosphate <=> PPi + (-)-ABA (rxn01659; gapfilling)
Farnesyldiphosphate <=> NPP (rxn01660; conditional)
D-threo-Isocitric acid <=> D-erythro-Isocitric acid (rxn01665; conditional)
NTP + Deoxycytidine <=> H+ + dCMP + NDP (rxn01668; conditional)
H+ + D-Galactose 1-phosphate + TTP <=> PPi + dTDP-galactose (rxn01676; conditional)
ribose-5-phosphate + ACTN <=> Acetaldehyde + 1-Deoxy-D-altro-heptulose 7-phosphate (rxn01687; conditional)
CELB + Chinone <=> Quinol + Cellobiose-1,5-lactone (rxn01700; conditional)
  requires: cellobiose dehydrogenase (acceptor) (EC 1.1.99.18)
Retinol <=> 11-cis-Retinol (rxn01703; conditional)
L-Serine + Pyrazole <=> H2O + beta-Pyrazol-1-ylalanine (rxn01711; conditional)
Feruloyl-CoA + Tyramine <=> CoA + H+ + N-Feruloyltyramine (rxn01718; conditional)
Acetyl-CoA + Aniline <=> CoA + N-Acetylarylamine (rxn01719; conditional)
UDP-glucose + Aniline <=> UDP + H+ + N-D-Glucosylarylamine (rxn01720; conditional)
  requires: arylamine glucosyltransferase (EC 2.4.1.71)
CoA + GTP + Itaconate <=> Phosphate + GDP + Itaconyl-CoA (rxn01732; conditional)
CoA + ITP + Itaconate <=> Phosphate + IDP + Itaconyl-CoA (rxn01733; conditional)
3 H+ + 3 Malonyl-CoA + Benzoyl-CoA <=> 4 CoA + 3 CO2 + 2,4,6-Trihydroxybenzophenone (rxn01770; conditional)
NADPH + O2 + H+ + Benzoyl-CoA <=> H2O + NADP + 3-Hydroxybenzoyl-CoA (rxn01771; conditional)
Anthranilate + Benzoyl-CoA <=> CoA + N-Benzoylanthranilate (rxn01774; conditional)
Acetyl-CoA + D-Tryptophan <=> CoA + H+ + N-Acetyl-D-tryptophan (rxn01797; conditional)
O2 + 2-Oxoglutarate + Deoxyuridine <=> CO2 + Succinate + Uracil + Deoxyribonolactone (rxn01801; conditional)
Citramalyl-CoA <=> H2O + Itaconyl-CoA (rxn01804; conditional)
H2O + L-Arabinono-1,5-lactone <=> H+ + L-Arabinonate (rxn01829; gapfilling)
NADPH + O2 + H+ + Cyclopentanone <=> H2O + NADP + 5-Valerolactone (rxn01856; conditional)
H2O + NAD + (CH3)3N <=> NADH + 2 H+ + (CH3)3NO (rxn01861; conditional)
  requires: trimethylamine-N-oxide reductase (EC 1.6.6.9)
H2O + FAD + Betaine aldehyde <=> H+ + BET + FADH2 (rxn01869; gapfilling)
Glutaryl-CoA + Dihydrolipoamide <=> CoA + S-Glutaryldihydrolipoamide (rxn01873; gapfilling)
S-Adenosyl-L-methionine + Methyl sulfide <=> S-Adenosyl-homocysteine + Trimethylsulfonium (rxn01874; conditional)
  requires: thioether S-methyltransferase (EC 2.1.1.96)
H2O + Glycerophosphocholine <=> H+ + Glycerol + Phosphocholine (rxn01886; conditional)
H2O + CMP-N-acylneuraminate <=> CMP + H+ + N-Acylneuraminate (rxn01891; conditional)
CTP + N-Acylneuraminate <=> PPi + CMP-N-acylneuraminate (rxn01892; conditional)
3-Oxo-delta5-steroid <=> 3-Oxo-delta4-steroid (rxn01914; conditional)
H+ + 2-Dehydro-D-gluconate <=> H2O + 2-Dehydro-D-glucono-1,5-lactone (rxn01922; gapfilling)
ATP + 2-Phospho-D-glycerate <=> ADP + H+ + DPG (rxn01926; conditional)
O2 + 3-Hydroxyanthranilate <=> H2O2 + 6-Imino-5-oxocyclohexa-1,3-dienecarboxylate (rxn01928; conditional)
  requires: 3-hydroxyanthranilate oxidase (EC 1.10.3.5)
S-Adenosyl-L-methionine + 3-Hydroxyanthranilate <=> S-Adenosyl-homocysteine + H+ + 3-Hydroxy-4-methylanthranilate (rxn01929; conditional)
H+ + 3-Hydroxyanthranilate <=> CO2 + o-Aminophenol (rxn01931; conditional)
3 O2 + 2 3-Hydroxyanthranilate <=> 3 H2O2 + Cinnavalininate (rxn01932; gapfilling)
Phosphate + N-Acetyl-D-mannosamine <=> H2O + N-Acetylmannosamine 6-phosphate (rxn01952; conditional)
NADPH + O2 + H+ + 4-Hydroxybenzyl cyanide <=> H2O + NADP + 4-Hydroxymandelonitrile (rxn01954; conditional)
UDP-glucose + 4-Hydroxymandelonitrile <=> UDP + H+ + Taxiphyllin (rxn01955; conditional)
H2O + D-Arabinono-1,4-lactone <=> H+ + D-Arabinonate (rxn01959; conditional)
O2 + D-Arabinono-1,4-lactone <=> H2O2 + H+ + D-erythro-Ascorbate (rxn01960; gapfilling)
NADPH + O2 + H+ + Cholesterol <=> H2O + NADP + 22beta-Hydroxycholesterol (rxn01965; gapfilling)
ATP + beta-Alanine + gamma-Glutamylcysteine <=> ADP + Phosphate + H+ + gamma-L-Glutamyl-L-cysteinyl-beta-alanine (rxn01979; conditional)
Carboxylic acid + Glycerophosphocholine <=> H2O + 3-Lysolecithin (rxn01982; conditional)
CoA + 2-Oxoglutarate + H+ + dTDP-4-acetamido-4,6-dideoxy-D-glucose <=> Acetyl-CoA + L-Glutamate + dTDP-4-oxo-6-deoxy-D-glucose (rxn01998; conditional)
NADP + H+ + Hg <=> NADPH + Hg2+ (rxn02021; conditional)
H2O2 + 2 H+ + 2 I- <=> 2 H2O + I2 (rxn02022; conditional)
  requires: iodide peroxidase (EC 1.11.1.8)
Acetyl-CoA + Cortisol <=> CoA + Cortell (rxn02036; conditional)
3-phosphoadenylylsulfate + Cortisol <=> Adenosine 3-5-bisphosphate + H+ + Cortisol 21-sulfate (rxn02037; conditional)
NADPH + H+ + Cortisol <=> NADP + 11beta,17alpha,21-Trihydroxypregnenolone (rxn02040; gapfilling)
HCN + Cysteine <=> H+ + H2S + L-3-Cyanoalanine (rxn02041; conditional)
ITP + D-Hexose <=> H+ + IDP + D-Hexose 6-phosphate (rxn02043; conditional)
dATP + D-Hexose <=> H+ + dADP + D-Hexose 6-phosphate (rxn02044; conditional)
NADP + ACTN <=> NADPH + H+ + DTYL (rxn02049; gapfilling)
H+ + Glycolate + F- <=> H2O + HFA (rxn02050; conditional)
ATP + Sorbitol <=> ADP + H+ + D-glucitol 6-phosphate (rxn02057; conditional)
H2O + D-glucitol 6-phosphate <=> Phosphate + Sorbitol (rxn02058; conditional)
ITP + Sorbitol <=> H+ + IDP + D-glucitol 6-phosphate (rxn02059; conditional)
dATP + Sorbitol <=> H+ + dADP + D-glucitol 6-phosphate (rxn02060; conditional)
NAD + 1-Octanol <=> NADH + H+ + 1-Octanal (rxn02066; conditional)
  requires: octanol dehydrogenase (EC 1.1.1.73)
Sinapoyl-CoA + Glucarate <=> CoA + O-Sinapoylglucarate (rxn02076; conditional)
ATP + L-Glutamate + Ethylamine <=> ADP + Phosphate + H+ + L-Theanine (rxn02096; conditional)
  requires: glutamate---ethylamine ligase (EC 6.3.1.6)
H2O + L-Theanine <=> L-Glutamate + Ethylamine (rxn02097; conditional)
Nucleoside 5'-phosphate + Deoxynucleoside <=> Deoxynucleoside 5'-phosphate + Nucleoside (rxn02101; conditional)
L-Tryptophan + DMAPP <=> PPi + Dimethylallyltryptophan (rxn02109; conditional)
Acetyl-CoA + Citramalate <=> Acetate + L-Citramalyl-CoA (rxn02120; conditional)
Succinyl-CoA + Citramalate <=> Succinate + Citramalyl-CoA (rxn02121; conditional)
Pyruvate + Aminomalonate <=> L-Alanine + Oxomalonate (rxn02127; conditional)
H2O + Sepiapterin <=> NH3 + Xanthopterin-B2 (rxn02131; conditional)
FAD + Sphinganine <=> Sphingoid + FADH2 (rxn02135; conditional)
Glucarate + Chlorogenate <=> Quinate + 2-O-Caffeoylglucarate (rxn02150; conditional)
Pyruvate + D-Methionine <=> L-Alanine + 4-methylthio 2-oxobutyrate (rxn02153; conditional)
D-Arabinonate <=> H2O + 2-Dehydro-3-deoxy-D-pentonate (rxn02172; conditional)
NAD + Pregnan-21-ol <=> NADH + H+ + Pregnan-21-al (rxn02179; conditional)
  requires: 21-hydroxysteroid dehydrogenase (NAD+) (EC 1.1.1.150)
NADPH + H+ + Pregnan-21-al <=> NADP + Pregnan-21-ol (rxn02180; conditional)
  requires: 21-hydroxysteroid dehydrogenase (NADP+) (EC 1.1.1.151)
2-Oxoglutarate + L-Norleucine <=> L-Glutamate + 2-Oxohexanoate (rxn02188; conditional)
Acetyl-CoA + Gentamicin C1a <=> CoA + H+ + N2'-Acetylgentamicin C1a (rxn02191; conditional)
Acetyl-CoA + Chloramphenicol <=> CoA + Chloramphenicol 3-acetate (rxn02199; conditional)
Isonocardicin A <=> Nocardicin A (rxn02206; conditional)
UTP + H+ + L-Arabinose 1-phosphate <=> PPi + UDP-L-arabinose (rxn02208; gapfilling)
NAD + (R)-1,2-Propanediol <=> NADH + H+ + D-Lactaldehyde (rxn02209; conditional)
  requires: lactaldehyde reductase (EC 1.1.1.77)
2-Dehydro-3-deoxy-D-fuconate <=> Pyruvate + D-Lactaldehyde (rxn02210; conditional)
NAD + GSH + D-Lactaldehyde <=> NADH + H+ + (R)-S-Lactoylglutathione (rxn02211; gapfilling)
UDP-glucose + Indoleacetate <=> UDP + Indole-3-acetyl-beta-1-D-glucose (rxn02220; conditional)
ATP + L-Lysine + Indoleacetate <=> ADP + Phosphate + H+ + N6-[(Indol-3-yl)acetyl]-L-lysine (rxn02221; conditional)
HCN + Mercaptopyruvate <=> Pyruvate + H+ + Thiocyanate (rxn02230; conditional)
NADP + beta D-Galactose <=> NADPH + H+ + 3-Keto-beta-D-galactose (rxn02233; gapfilling)
Pyrazole + O-Acetyl-L-serine <=> Acetate + H+ + beta-Pyrazol-1-ylalanine (rxn02248; conditional)
3-phosphoadenylylsulfate + Renilla luciferin <=> Adenosine 3-5-bisphosphate + H+ + Luciferyl sulfate (rxn02249; conditional)
ADP + Phosphate + 3-Hydroxypropanoyl-CoA <=> ATP + CoA + Hydracrylic acid (rxn02260; conditional)
  requires: 3-hydroxyisobutyryl-CoA hydrolase (EC 3.1.2.4)
NAD + 2-Methylbutyryl-CoA <=> NADH + H+ + Tiglyl-CoA (rxn02267; conditional)
  requires: 2-methyl-branched-chain-enoyl-CoA reductase (EC 1.3.1.52)
NAD + CoA + 3MOP <=> NADH + CO2 + 2-Methylbutyryl-CoA (rxn02269; conditional)
Dihydrolipoamide + 2-Methylbutyryl-CoA <=> CoA + S-(2-Methylbutanoyl)-dihydrolipoamide (rxn02271; gapfilling)
H2O + O2 + 2,5-Dihydroxypyridine <=> Formate + 2 H+ + Maleamate (rxn02293; conditional)
2-Oxoglutarate + L-Diiodotyrosine <=> L-Glutamate + 3,5-Diiodo-4-hydroxyphenylpyruvate (rxn02294; conditional)
H2O + N2,6-Disulfo-D-glucosamine <=> Sulfate + H+ + N-Sulfo-D-glucosamine (rxn02301; conditional)
2-Oxoglutarate + (S)-3-Hydroxybutanoate <=> Acetoacetate + (R)-2-Hydroxyglutarate (rxn02306; conditional)
  requires: hydroxyacid-oxoacid transhydrogenase (EC 1.1.99.24)
O2 + Pyrogallol <=> 2 H+ + 4-Oxalocrotonate (rxn02323; conditional)
  requires: pyrogallol 1,2-oxygenase (EC 1.13.11.35)
2-Oxoglutarate + Ornithine <=> L-Glutamate + 2-Oxo-5-aminovalerate (rxn02325; conditional)
Urea + 2-Oxo-5-aminovalerate <=> H2O + 2-Oxo-5-guanidinopentanoate (rxn02327; gapfilling)
ATP + Nucleoside 5'-phosphate <=> AMP + H+ + 5'-Phosphonucleoside 3'-diphosphate (rxn02333; conditional)
UDP-glucose + Flavonol <=> UDP + H+ + Flavonol 3-O-D-glucoside (rxn02340; conditional)
1,3-Propanediamine + S-Adenosylmethioninamine <=> 2 H+ + 5-Methylthioadenosine + Bis(3-aminopropyl)amine (rxn02343; conditional)
Provitamin D3 <=> Vitamin D3 (rxn02372; gapfilling)
GTP + H+ + alpha-D-Hexose 1-phosphate <=> PPi + GDPhexose (rxn02378; conditional)
alpha-D-Hexose 1-phosphate <=> alpha-D-Hexose 6-phosphate (rxn02379; conditional)
NADP + 17alpha-Hydroxypregnenolone <=> NADPH + H+ + 17alpha-Hydroxyprogesterone (rxn02386; gapfilling)
NADPH + O2 + H+ + 17alpha-Hydroxyprogesterone <=> H2O + NADP + 21-Deoxycortisol (rxn02387; gapfilling)
H2O + sn-glycero-3-Phospho-1-inositol <=> H+ + Glycerol + Inositol 1-phosphate (rxn02389; conditional)
  requires: glycerophosphoinositol inositolphosphodiesterase (EC 3.1.4.43)
H2O + D-myo-Inositol 1,2-cyclic phosphate <=> H+ + Inositol 1-phosphate (rxn02390; conditional)
  requires: glycerophosphoinositol inositolphosphodiesterase (EC 3.1.4.43)
3-Lysolecithin <=> 2-Lysolecithin (rxn02391; conditional)
NAD + (R)-3-(4-Hydroxyphenyl)lactate <=> NADH + H+ + p-hydroxyphenylpyruvate (rxn02393; conditional)
  requires: (R)-4-hydroxyphenyllactate dehydrogenase (EC 1.1.1.222)
NADP + (R)-3-(4-Hydroxyphenyl)lactate <=> NADPH + H+ + p-hydroxyphenylpyruvate (rxn02395; conditional)
  requires: (R)-4-hydroxyphenyllactate dehydrogenase (EC 1.1.1.222)
N,N-Dimethylaniline N-oxide <=> Formaldehyde + N-Methylaniline (rxn02399; conditional)
H2O + 3-Hydroxyisobutyryl-CoA <=> CoA + H+ + 3-Hydroxyisobutyrate (rxn02406; conditional)
  requires: 3-hydroxyisobutyryl-CoA hydrolase (EC 3.1.2.4)
NADP + 1-Palmitoylglycerol 3-phosphate <=> NADPH + H+ + Palmitoylglycerone phosphate (rxn02410; conditional)
  requires: acylglycerone-phosphate reductase (EC 1.1.1.101)
CTP + H+ + N-Methylethanolamine phosphate <=> PPi + CDP-N-methylethanolamine (rxn02421; conditional)
ATP + Dihydrostreptomycin 6-phosphate <=> ADP + H+ + Dihydrostreptomycin 3'alpha,6-bisphosphate (rxn02436; conditional)
NADPH + O2 + 17alpha-Hydroxypregnenolone <=> H2O + NADP + Acetate + DHA (rxn02443; conditional)
4-(2-Aminophenyl)-2,4-dioxobutanoate <=> H2O + Kynurenate (rxn02467; gapfilling)
NADP + 2,6-Dioxo-6-phenylhexanoate <=> NADPH + H+ + 2,6-Dioxo-6-phenylhexa-3-enoate (rxn02479; conditional)
H2O + trans-2'-Carboxybenzalpyruvate <=> Pyruvate + o-Formylbenzoic acid (rxn02481; conditional)
H2O + GA2 <=> N-Acetyl-D-chondrosamine + LacCer (rxn02495; conditional)
NADP + D-Pinitol <=> NADPH + H+ + D-5-O-Methyl-2,3,5/4,6-pentahydroxycyclohexanone (rxn02501; conditional)
  requires: D-pinitol dehydrogenase (EC 1.1.1.142)
H2O + NAD + 3alpha,7alpha,12alpha-Trihydroxy-5beta-cholestan-26-al <=> NADH + 2 H+ + 3alpha,7alpha,12alpha-Trihydroxy-5beta-cholestanate (rxn02505; conditional)
Oxidized dithiothreitol + 3-Hydroxy-vitamin K <=> Dithiothreitol + Vitamin K1 oxide (rxn02510; conditional)
  requires: vitamin-K-epoxide reductase (warfarin-insensitive) (EC 1.1.4.2)
H2O + 4-Deoxy-beta-D-gluc-4-enuronosyl-(1,3)-N-acetyl-D-galactosamine 4-sulfate <=> Sulfate + H+ + 4-Deoxy-beta-D-gluc-4-enuronosyl-(1,3)-N-acetyl-D-galactosamine (rxn02511; conditional)
H2O + 4-Deoxy-beta-D-gluc-4-enuronosyl-(1,3)-N-acetyl-D-galactosamine 6-sulfate <=> Sulfate + H+ + 4-Deoxy-beta-D-gluc-4-enuronosyl-(1,3)-N-acetyl-D-galactosamine (rxn02512; conditional)
H2O + Bromochloromethane <=> Formaldehyde + 2 H+ + Cl- + HBr (rxn02515; conditional)
H+ + Propynoate + PQQH2 <=> H2O + Pyrroloquinoline-quinone + 2-Propyn-1-al (rxn02520; conditional)
H2O + DMAPP <=> PPi + Prenol (rxn02524; conditional)
NADP + 2-Propen-1-ol <=> NADPH + H+ + Propenal (rxn02549; conditional)
  requires: allyl-alcohol dehydrogenase (EC 1.1.1.54)
3 H2O + 4 NADP + Selenide <=> 4 NADPH + 3 H+ + Selenite (rxn02570; gapfilling)
O-Acetyl-L-serine + Selenide <=> Acetate + Selenocysteine (rxn02571; conditional)
H2O + Galactosylglycerol <=> Glycerol + Galactose (rxn02581; conditional)
Acetyl-CoA + Imidazole <=> CoA + H+ + N-Acetylimidazole (rxn02585; conditional)
H2O + Testololactone <=> H+ + Testolate (rxn02603; conditional)
Acetyl-CoA + Cysteamine <=> CoA + S-Acetylthioethanolamine (rxn02607; conditional)
H2O + Triacetate lactone <=> H+ + Triacetate (rxn02630; conditional)
Feruloyl-CoA + Mucic acid <=> CoA + O-Feruloylgalactarate (rxn02646; conditional)
2 HCN + Homocystine <=> H+ + Homocysteine + Thiocyanate + 2-Amino-4-cyanobutanoic acid (rxn02648; gapfilling)
PPi + Trichodiene <=> NPP (rxn02658; gapfilling)
H+ + L-2-Amino-acetoacetate => CO2 + Aminoacetone (rxn02666; conditional)
ATP + Romicil <=> ADP + H+ + Oleandomycin 2'-O-phosphate (rxn02682; conditional)
Acetone + Pyruvate oxime <=> Pyruvate + Acetoxime (rxn02691; conditional)
  requires: oximinotransferase (EC 2.6.3.1)
2 DMAPP + Aspulvinone E <=> 2 PPi + Aspulvinone H (rxn02693; conditional)
H2O + 2 NAD + dTDP-galactose <=> 2 NADH + 3 H+ + dTDP-D-galacturonate (rxn02708; conditional)
  requires: dTDP-galactose 6-dehydrogenase (EC 1.1.1.186)
Gluconolactone + Sinapoyl-CoA <=> CoA + O-Sinapoylglucarolactone (rxn02723; conditional)
NADPH + H+ + UDP-4-oxo-6-deoxy-D-glucose <=> NADP + UDP-L-rhamnose (rxn02735; gapfilling)
UDP-glucosamine <=> UDP-galactosamine (rxn02737; conditional)
Acetyl-CoA + Glutaconic acid <=> Acetate + Glutaconyl-1-CoA (rxn02740; conditional)
H+ + 3MOP <=> CO2 + 2-Methylbutanal (rxn02748; conditional)
H2O + O2 + N1-Acetylspermine <=> H2O2 + N1-Acetylspermidine + 3-Aminopropanal (rxn02752; conditional)
  requires: non-specific polyamine oxidase (EC 1.5.3.17)
S-Adenosyl-L-methionine + 6-Hydroxymellein <=> S-Adenosyl-homocysteine + H+ + 6-Methoxymellein (rxn02765; conditional)
3-phosphoadenylylsulfate + Phenolic steroid <=> Adenosine 3-5-bisphosphate + H+ + Steroid O-sulfate (rxn02773; conditional)
2-Oxoglutarate + T3 <=> L-Glutamate + 3,5,3'-Triiodothyropyruvate (rxn02778; conditional)
H2O + Xanthurenate <=> 4-(2-Amino-3-hydroxyphenyl)-2,4-dioxobutanoate (rxn02780; gapfilling)
NADH + O2 + H+ + 2-Biphenylol <=> H2O + NAD + 3-Phenylcatechol (rxn02786; conditional)
FADH2 + Chenodiol <=> H2O + FAD + Lithocholate (rxn02797; conditional)
3-phosphoadenylylsulfate + Taurolithocholate <=> Adenosine 3-5-bisphosphate + H+ + Taurolithocholate sulfate (rxn02801; conditional)
ATP + Isobutyrate <=> ADP + 2-Methylpropionyl phosphate (rxn02812; conditional)
Benzyl thiocyanate <=> Benzyl isothiocyanate (rxn02818; conditional)
Palmitoyl-CoA + Mucus glycoprotein <=> CoA + O-Palmitoylglycoprotein (rxn02824; conditional)
Acetyl-CoA + N-Hydroxyarylamine <=> CoA + N-Acetoxyarylamine (rxn02825; conditional)
2-Oxoglutarate + 6-Acetamido-3-aminohexanoate <=> L-Glutamate + 6-Acetamido-3-oxohexanoate (rxn02829; conditional)
  requires: N6-acetyl-beta-lysine transaminase (EC 2.6.1.65)
H2O + NAD + 2-Acetamidofluorene <=> NADH + H+ + N-Hydroxy-2-acetamidofluorene (rxn02839; conditional)
H2O + NADP + 2-Acetamidofluorene <=> NADPH + H+ + N-Hydroxy-2-acetamidofluorene (rxn02840; conditional)
O2 + 2-Dehydro-D-glucose <=> H2O2 + 2-Dehydro-D-glucono-1,5-lactone (rxn02841; gapfilling)
Acetyl-CoA + 5-Hydroxypentanoate <=> Acetate + 5-Hydroxypentanoyl-CoA (rxn02848; conditional)
Dihydrolipoamide + Isovaleryl-CoA <=> CoA + S-(3-Methylbutanoyl)-dihydrolipoamide (rxn02867; gapfilling)
H2O + 2-Oxohept-3-enedioate <=> 4-Hydroxy-2-ketopimelate (rxn02882; conditional)
NAD + Lithocholate <=> NADH + H+ + 3-Oxo-5beta-cholanate (rxn02890; conditional)
  requires: 3alpha-hydroxycholanate dehydrogenase (EC 1.1.1.52)
Homocysteine + Dimethylsulfonioacetate <=> L-Methionine + H+ + S-Methylthioglycolate (rxn02901; conditional)
Geranylgeranyl diphosphate + sn-Glyceryl phosphate <=> PPi + H+ + sn-3-O-(Geranylgeranyl)glycerol 1-phosphate (rxn02903; gapfilling)
DOC <=> 20-Hydroxy-3-oxopregn-4-en-21-al (rxn02907; conditional)
UDP-glucose + Glycoprotein D-mannose <=> H+ + UMP + Glycoprotein 6-(D-glucose-1-phospho)-D-mannose (rxn02918; conditional)
H2O + Glycoprotein 6-(D-glucose-1-phospho)-D-mannose <=> H+ + Glucose-1-phosphate + Glycoprotein D-mannose (rxn02919; conditional)
  requires: glucose-1-phospho-D-mannosylglycoprotein phosphodiesterase (EC 3.1.4.51)
N-Acetyl-D-chondrosamine + Trihexosylceramide <=> H2O + Globoside (rxn02922; conditional)
H+ + Oxalyl-CoA + L-2,3-Diaminopropionate <=> CoA + N3-Oxalyl-L-2,3-diaminopropanoate (rxn02940; conditional)
3-phosphoadenylylsulfate + L-Tyrosine methyl ester <=> Adenosine 3-5-bisphosphate + H+ + L-Tyrosine methyl ester 4-sulfate (rxn02941; conditional)
H+ + Lipoamide + 3MOP <=> CO2 + S-(2-Methylbutanoyl)-dihydrolipoamide (rxn02950; gapfilling)
2 NADH + 2 H+ + 4-Nitroquinoline 1-oxide <=> H2O + 2 NAD + 4-Hydroxyaminoquinoline N-oxide (rxn02951; conditional)